Granulocytes role in CRC
Granulocytes and Cells of Granulocyte Origin—The Relevant Players in Colorectal Cancer. Izabela Siemińska, et al. Int J Mol Sci. 2021 Apr;22(7):3801. PMC8038777, F2

Granulocytes role in CRC. Eosinophils have an anti-tumor role in CRC and their infiltration into the tumor is considered as a positive prognostic marker. They are recruited to the tumor site by CCL11, CCL24, and IL-25 where they are activated by IFNγ to secrete ECP, EDN, EPO, TNF, granzyme A, and produce ROS, all with direct cytotoxicity against cancer cells. Tumoricidal effect of eosinophils depends on cell-to-cell contact and IL-18, which in the autocrine loop enhances the LFA-1—ICAM-1 mediated eosinophil adhesion to the target cells. Basophils are also beneficial in CRC and their role is related to the secretion of the granules content, including histamine and proinflammatory cytokines—e.g., TNFα, Il-6, IL-1β—augmenting inflammatory reaction, recruiting cancer-specific CD8+ T cells (CCL3 and CCL4) into the tumor and enhancing cancer cell apoptosis. Neutrophils possess both anti-tumor and pro-tumorigenic activities. Under the influence of CXCL8 (IL-8) they are recruited from peripheral blood to the tumor site and prompted for NETs formation, which support tumor spread and liver metastasis. Additionally, neutrophils are recruited into the tumor by CCL15-CCR1 pathway, where CCR1+ TANs with ARG-1 and MMP-9 activity are associated with lung metastasis. In tumors, TANs are involved in local immunosuppression through prostaglandin PGE2 and TGFβ secretion, supporting the tumor growth. Unlike N2, N1 TANs possess anti-tumorigenic functions. Their increased infiltration was shown in the early stage of CRC, where they affect the colon microbiome and hamper IL-17 dependent tumor development. Moreover, activated by type I IFNs N1 TANs inhibit angiogenesis and effectively eliminate tumor cells via antibody dependent cell-mediated cytotoxicity (ADCC) or phagocytosis. Gr-MDSCs are potent inhibitors of T cell proliferation and anti-tumor response. Their mechanisms involve ARG-1 activity, ROS production, an increased fatty acid uptake and activated fatty acid oxidation (FAO). Moreover, Gr-MDSCs produce high amounts of IL-6 for sustained inflammation in colon epithelium, thereby promoting CRC progression. Pro-tumorigenic action of Gr-MDSCs also includes secretion of exosomes containing S100A9, which additionally stimulate the tumor growth.

Candidate Homo sapiens genes, from OCR of the figure and alias matching: ARG1, CCL3, CCL4, CCL15, S100A9, TNF, EPO, EOS, CXCL1, IL1B, IFNG, CCL11, IL25, CCL24
Candidate Mus musculus genes, from OCR of the figure and alias matching: Ccl3, Ccl4, S100a9, Tnf, Epo, Cxcl1, Ifng, Ccl11, Il25, Ccl24
